MNXR110387: 2 oxo 4 hydroxy 4 carboxy 5 ureidoimidazoline decarboxylase alltn R producing

Reaction: (R)-allantoin (MNXM1092555) + CO2 (MNXM13) = (S)-2-oxo-4-hydroxy-4-carboxy-5-ureidoimidazoline (MNXM1805) + H(+) (MNXM1)
Mass and charge balanced.

The same reaction in each source database:
- BiGG OHCUDC2 (2 oxo 4 hydroxy 4 carboxy 5 ureidoimidazoline decarboxylase alltn R producing): CO2 CO2 + Allantoin = H+ + 5-Hydroxy-2-oxo-4-ureido-2,5-dihydro-1H-imidazole-5-carboxylate
- KEGG R06605: 5-Hydroxy-2-oxo-4-ureido-2,5-dihydro-1H-imidazole-5-carboxylate + H+ <=> (R)(-)-Allantoin + CO2
- ModelSEED rxn04457 (R06605): H+ + 5-Hydroxy-2-oxo-4-ureido-2,5-dihydro-1H-imidazole-5-carboxylate = CO2 + (R)-Allantoin
